Text mining of the figure suggests these Homo sapiens genes: FPR1, SLC15A1, NFKB1, NFKB2, REL, RELA, RELB, CXCL8, CCL2

Caption: PepT1 is upregulated during inflammatory bowel disease (IBD) causing the transport of bacterial di- and tripeptides in the lumen, such as N-formylmethionylleucyl-phenylalanine (fMLP), muramyl dipeptide (MDP), and L-Ala-γ-D-Glu-meso-diaminopimelic acid (tri-DAP), into the intestinal epithelial cells. Due to the accumulation of bacterial di- and tripeptides, the NFkB pathway is stimulated leading to the activation of proinflammatory cytokines. In addition, IBD can cause the disruption of barrier function leading the transport of bacterial di-tripeptides (fMLP, MDP, tri-DAP) via paracellular pathway. Once they are in the lamina propria, the di-tripeptides can be taken by macrophages which also express PEPT1. The binding of PEPT1-Di-Tripeptide will signal the macrophage to upregulate major histocompatibility class I molecules. MCP, monocyte chemoattractant protein. Redrawn from ().
Paper: Function, Regulation, and Pathophysiological Relevance of the POT Superfamily, Specifically PepT1 in Inflammatory Bowel Disease. Emilie Viennois, et al. Compr Physiol. ;8(2):731-760. PMC7188079, F7
Pathway figure: Function, Regulation, and Pathophysiological Relevance of the POT Superfamily, Specifically PepT1 in Inflammatory Bowel Disease
